Sucrose 6-phosphate (cpd19187) in ModelSEED biochemistry

formula C12H21O14P, charge -2, mass 422.0; SMILES O=P([O-])([O-])OC[C@H]1O[C@H](O[C@]2(CO)O[C@H](CO)[C@@H](O)[C@@H]2O)[C@H](O)[C@@H](O)[C@@H]1O; InChIKey WQQSIXKPRAUZJL-UGDNZRGBSA-L

Synonyms: 6-O-Phosphonosucrose; 6-Phosphosucrose; alpha-D-glucopyranosyl-(1<->2)-beta-D-fructofuranoside 6-phosphate; beta-D-Fructofuranosyl-6-O-phosphono-alpha-D-glucopyranoside; beta-D-Fruf-(2<->1)-6P-alpha-D-Glcp(2-); beta-D-fructofuranosyl 6-O-phosphonato-alpha-D-glucopyranoside; beta-D-fructofuranosyl-(1<->2)-alpha-D-glucopyranoside 6-phosphate; sucrose 6(G)-phosphate

KEGG C16688; ChEBI 91002

Formed in:
- Sucrose + Protein N-pros-phosphohistidine <=> Protein histidine + Sucrose 6-phosphate (rxn39272)
- Sucrose [inside] + N(pros)-phospho-L-histidyl-[protein] [outside] <=> Sucrose 6-phosphate [inside] + L-histidyl-[protein] [inside] (rxn52772)
Consumed in:
- H2O + Sucrose 6-phosphate <=> alpha-D-Glucose 6-phosphate + beta-D-Fructose (rxn39433)